Organism: Saccharomyces cerevisiae S288C
EC: 1.5.1.15
Location: Cytoplasm. Nucleus
General function: Involved in binding
Specific function: Catalyzes oxidation of cytoplasmic one-carbon units for purine biosynthesis

Reactions:
NAD + 5,10-Methylene-THF => NADH + (6R)-5,10-Methenyltetrahydrofolic acid

Pathways:
One carbon pool by folate (ec00670)

Metabolites:
NAD; NADH; 5,10-Methenyltetrahydrofolic acid; 5,10-Methylene-THF; NAD(+); (6R)-5,10-Methenyltetrahydrofolic acid; (6R)-5,10-methylenetetrahydrofolic acid; 5,10-Methenyltetrahydrofolate

Gene Ontology:
Function: catalytic activity; binding
Process: metabolic process; cellular metabolic process; cellular aromatic compound metabolic process; folic acid and derivative metabolic process; folic acid and derivative biosynthetic process

References:
PMID 8416923, PMID 8196765, PMID 8203164, PMID 2223762, PMID 14562095, PMID 14562106, PMID 10933503

Protein: Methylenetetrahydrofolate dehydrogenase [NAD+] (MTD1, YKR080W, UniProt Q02046)